Reaction: ACTN = (S)-Acetoin
Mass and charge balanced.

The same reaction in each source database:
- ModelSEED: ACTN = (S)-Acetoin

Names: (R)-Acetoin racemase; R02949; acetoin racemase; acetylmethylcarbinol racemase
EC numbers: 5.1.2.4 (acetoin racemase)
Source identifiers: ModelSEED rxn02115
MetaNetX MNXR134336
